4-Deoxy-beta-D-gluc-4-enuronosyl-(1,3)-N-acetyl-D-galactosamine 6-sulfate (cpd02957) in ModelSEED biochemistry

formula C14H19NO14S, charge -2, mass 457.0; SMILES CC(=O)N[C@H]1C(O)O[C@H](COS(=O)(=O)[O-])[C@H](O)[C@@H]1O[C@@H]1OC(C(=O)[O-])=C[C@H](O)[C@H]1O; InChIKey BUJZTFINDCQRGP-ZTVLJYEESA-L

Synonyms: 2-acetamido-2-deoxy-6-O-sulfonato-D-galactopyranos-3-O-yl 4-deoxy-alpha-L-threo-hex-4-enopyranuronate; 4-deoxy-beta-D-delta4-GlcAp-(1->3)-D-GalNAc6S; 4-deoxy-beta-D-gluc-4-enuronosyl-(1,3)-N-acetyl--D-galactosamine 6-sulfate; 4-deoxy-beta-D-gluc-4-enuronosyl-(1->3)-N-acetyl-D-galactosamine 6-sulfate; beta-D-4-deoxy-delta4-GlcAp-(1->3)-beta-D-GalNAc6S

KEGG C04865; MetaCyc 4-DEOXY-BETA-D-GLUC-4-ENURONOSYL-6S; ChEBI 57878

Formed in:
- H2O [inside] + ATP [inside] + 4-Deoxy-beta-D-gluc-4-enuronosyl-(1,3)-N-acetyl-D-galactosamine 6-sulfate [outside] => ADP [inside] + Phosphate [inside] + H+ [inside] + 4-Deoxy-beta-D-gluc-4-enuronosyl-(1,3)-N-acetyl-D-galactosamine 6-sulfate [inside] (rxn18481, EC 3.6.3.18)
- Chondroitin-Sulfate-C <=> 4-Deoxy-beta-D-gluc-4-enuronosyl-(1,3)-N-acetyl-D-galactosamine 6-sulfate (rxn21962, EC 4.2.2.20, 4.2.2.5)
- (nothing) => 4-Deoxy-beta-D-gluc-4-enuronosyl-(1,3)-N-acetyl-D-galactosamine 6-sulfate (rxn21993, EC 4.2.2.21)
Consumed in:
- H2O + 4-Deoxy-beta-D-gluc-4-enuronosyl-(1,3)-N-acetyl-D-galactosamine 6-sulfate => Sulfate + H+ + 4-Deoxy-beta-D-gluc-4-enuronosyl-(1,3)-N-acetyl-D-galactosamine (rxn02512, EC 3.1.6.10)
- H2O + 4-Deoxy-beta-D-gluc-4-enuronosyl-(1,3)-N-acetyl-D-galactosamine 6-sulfate <=> N-Acetyl-D-galactosamine 6-sulfate + 5-keto-4-deoxyuronate (rxn22504, EC 3.2.1.180)
- H2O + 4-Deoxy-beta-D-gluc-4-enuronosyl-(1,3)-N-acetyl-D-galactosamine 6-sulfate <=> 5-Dehydro-4-deoxy-D-glucuronate + N-Acetyl-D-galactosamine 6-sulfate (rxn42010, EC 3.2.1.180)